# tartrate-resistant acid phosphatase type 5
KEGG ortholog K14379
Symbol: ACP5
EC: 3.1.3.2

[Reactions catalysed]
  FMN + H2O <=> Riboflavin + Orthophosphate (R00548)

[Pathways]
  Riboflavin metabolism (map00740)
  Metabolic pathways (map01100)
  Lysosome (map04142)
  Osteoclast differentiation (map04380)
  Rheumatoid arthritis (map05323)

[Diseases]
  Spondyloenchondrodysplasia with immune dysregulation (SPENCDI) (H01576)

[Functional classification]
  Enzymes > 3. Hydrolases > 3.1  Acting on ester bonds > 3.1.3  Phosphoric-monoester hydrolases > 3.1.3.2  acid phosphatase

[Genes in model organisms]
  Homo sapiens (human): ACP5
  Mus musculus (house mouse): Acp5
  Caenorhabditis elegans (nematode): F02E9.7
  Arabidopsis thaliana (thale cress): PAP3, AT1G25230, PAP7, PAP8, PAP17
  Rattus norvegicus (rat): Acp5
  Danio rerio (zebrafish): LOC141380740, acp5a, acp5b
  Oryza sativa japonica (Japanese rice): 4332195, 4347989, 9266367

[Cross-references]
  GO: 0003993

[References]
  del Pozo JC et al. A type 5 acid phosphatase gene from Arabidopsis thaliana is induced by phosphate starvation and by some other types of phosphate mobilising/oxidative stress conditions. Plant J 19:579-89 (1999) doi:10.1046/j.1365-313x.1999.00562.x
  Fleckenstein E et al. Cloning and characterization of the human tartrate-resistant acid phosphatase (TRAP) gene. Leukemia 10:637-43 (1996) PMID:8618440
